Reaction: NADH + DHPR <-> Enzyme-NADH complex (SABIO-RK)

Escherichia coli: 4-hydroxy-tetrahydrodipicolinate reductase (EC 1.17.1.8), dapB (P04036). Source: Expression, purification, and characterization of Escherichia coli dihydrodipicolinate reductase (PMID 7893644).
  NADH + DHPR => Enzyme-NADH complex